ULBP2: innate immunity interactions
Curated in InnateDB. Organism: Homo sapiens.

- ULBP2 interacts with CEBPD (physical association; ULBP2 dna). chromatin immunoprecipitation array, keratinocyte, breast, PMID 21072181